geosmin biosynthesis

Source: MetaCyc pathway diagram

Identifier: PWY-5950

Processes:
1. (2E,6E)-farnesyl diphosphate + H2O => diphosphate + (1E,4S,5E,7R)-germacra-1(10),5-dien-11-ol
   catalysed by: geosmin synthase / octalin synthase / germacradienol synthase (needs or is activated by Mg2+)
2. (1E,4S,5E,7R)-germacra-1(10),5-dien-11-ol => (8S,9S,10S)-8,10-dimethyl-1-octalin + acetone
   catalysed by: geosmin synthase / octalin synthase / germacradienol synthase
3. (8S,9S,10S)-8,10-dimethyl-1-octalin + H2O => (-)-geosmin
   catalysed by: geosmin synthase / octalin synthase / germacradienol synthase (needs or is activated by Mg2+)
